MNXR169252: reaction in the MetaNetX namespace

Reaction: a ribonucleotide in rRNA (MNXM1090434) + S-adenosyl-L-methionine (MNXM1363767) = a 2'-O-methylribonucleotide in rRNA (MNXM1090435) + S-adenosyl-L-homocysteine (MNXM1102167)
Not balanced or not checked.

The same reaction in each source database:
- Rhea 48628: a ribonucleotide in rRNA + S-adenosyl-L-methionine = a 2'-O-methylribonucleotide in rRNA + S-adenosyl-L-homocysteine + H(+)
